Relations of Homo sapiens GJA3 in Comparative Toxicogenomics Database, through Pathway Commons
Gene-to-gene relations here were derived automatically, often by joining two papers through a shared chemical. They need not mean that one gene acts on the other.

GJA3 has its expression controlled by NOG [PMID 27188386].
GJA3 is affected by FR900359 [PMID 37730182]; N(alpha)-methyl-L-tryptophan [PMID 31054353]; N-Nitrosopyrrolidine [PMID 32234424]; O-methyleugenol [PMID 32234424]; Resveratrol [PMID 23557933]; aflatoxin B1 [PMID 32234424]; aldehyde [PMID 25014914]; benzo[a]pyrene [PMID 27901495, 32234424]; bisphenol A [PMID 22576693, 25181051, 30816183]; butanal [PMID 26079696]; cisplatin [PMID 27392435]; dorsomorphin [PMID 27188386]; doxorubicin [PMID 29803840]; entinostat [PMID 26272509, 27188386]; fonofos [PMID 22847954]; methotrexate [PMID 24449571]; panobinostat [PMID 26272509, 27188386]; paracetamol [PMID 29067470, 33387578]; parathion [PMID 22847954]; pentanal [PMID 26079696]; propanal [PMID 26079696]; silicon dioxide [PMID 34973136]; terbufos [PMID 22847954]; trichostatin A [PMID 24935251, 26272509, 27188386, 28542535]; valproic acid [PMID 23179753, 24383497, 24935251, 25192806, 25979313, 26272509 and 3 more].